Organism: Homo sapiens
Source: PhosphoSitePlus regulatory sites

Modified sites with a known effect (1):
- T165 phosphorylation: FACTYVGtPYYVPPE | domain Pkinase | function: enzymatic activity, induced | process: cell motility, induced; cell adhesion, altered | note: focal adhesion maturation | PMID 27489110

Protein: NEK3 (NIMA related kinase 3)
Protein type: EC 2.7.11.1; KINASE; Kinase, protein; Protein kinase, Other; Protein kinase, Ser/Thr (non-receptor)
UniProt: P51956
